mildiomycin biosynthetic gene cluster from Streptomyces rimofaciens (MIBiG BGC0000882)

Organism: Streptomyces rimofaciens (NCBI taxon 504097)
Biosynthetic class: other
Locus: JN999998.1, positions 6125-25938
Annotation: completeness unknown, quality questionable.

Compounds
- mildiomycin: C19H30N8O9, 514.2136 Da; SMILES NC(CO)C(=O)N[C@H]1C=C[C@@H](O[C@@H]1C(O)(CC(O)CNC(N)=N)C(O)=O)N1C=C(CO)C(N)=NC1=O; bioactivity: antibacterial, antifungal; database ids npatlas:NPA04676, pubchem:125665

Genes, in cluster order
- milA (ACA14348.1): CMP 5-hydroxymethylase
- MilB (ACA14349.1): CMP/hydroxymethyl CMP hydrolase
- milC (AFD20743.1): cytosylglucuronic acid/hydroxymethyl cytosylglucuronic acid synthase
- milD (AFD20744.1): degT/dnrJ/eryC1/strS aminotransferase. predicted role: biosynthetic, additional; domains DegT_DnrJ_EryC1
- milE (AFD20745.1): aminoglycoside phosphotransferase. predicted role: biosynthetic, additional; domains APH
- milF (AFD20746.1): hypothetical protein
- milG (AFD20747.1): radical SAM superfamily. predicted role: biosynthetic, additional; domains PF04055, Fer4_12
- milH (AFD20748.1): MilH
- milI (AFD20749.1): chitinase A precursor. predicted role: biosynthetic, additional; domain order PP-binding
- milJ (AFD20750.1): predicted protein
- milK (AFD20751.1): major facilitator superfamily. predicted role: transport
- milL (AFD20752.1): hypothetical protein
- milM (AFD20753.1): Aspartate/tyrosine/aromatic aminotransferase. predicted role: biosynthetic, additional; domain order Aminotran_1_2
- milN (AFD20754.1): dihydrodipicolinate synthetase family protein
- milO (AFD20755.1): regulatory protein LuxR family
- milP (AFD20756.1): ABC transporter superfamily. predicted role: transport
- milQ (AFD20757.1): Aminoglycoside phosphotransferase. predicted role: biosynthetic, additional; domains APH

References: PMID 18412191